# Zur - Frankineae/Propionibacterineae/Pseudonocardiaceae

Organism: Frankineae/Propionibacterineae/Pseudonocardiaceae
Source: RegPrecise 3
Regulator type: Transcription factor
Regulation mode: repressor
Genomes: Frankia sp. EAN1pec (5 genes); Nocardioides sp. JS614 (4 genes); Propionibacterium acnes KPA171202 (13 genes); Saccharopolyspora erythraea NRRL 2338 (10 genes); Actinosynnema mirum DSM 43827 (18 genes); Saccharomonospora viridis DSM 43017 (3 genes); Nakamurella multipartita DSM 44233 (5 genes)
Most common sites: AATGAAAACCGATGTCAAC, ATCGACAACCGTTTTCATT, TTTGACAATCATTCTCAAT, GCTGAGAATGATTCTCATG, TATGATAATGATTCTCATA, ATCGATAACCGTTCTCATT

Regulated gene orthologs, most conserved first:
- znuA (Zinc ABC transporter, periplasmic-binding protein ZnuA): 5 of 7 genomes (Noca_1937, PPA0617, SACE_0453, Amir_0352, Svir_35300)
- znuC (Zinc ABC transporter, ATP-binding protein ZnuC): 5 of 7 genomes (Noca_1936, PPA0616, SACE_0452, Amir_0353, Svir_35290)
- znuB (Zinc ABC transporter, inner membrane permease protein ZnuB): 5 of 7 genomes (Noca_1935, PPA0615, SACE_0451, Amir_0354, Svir_35280)
- rpmB2 (LSU ribosomal protein L28p): 4 of 7 genomes (PPA2158, SACE_0754, Amir_0607, Namu_3856)
- rpmG2 (LSU ribosomal protein L33p): 4 of 7 genomes (PPA2160, SACE_0753, Amir_0606, Namu_3855)
- zur (Zinc homeostasis transcriptional regulator Zur, Fur family): 3 of 7 genomes (Franean1_7263, Noca_1934, Amir_4413)
- rpsN2 (SSU ribosomal protein S14p): 3 of 7 genomes (PPA2161, SACE_0752, Amir_0605)
- rpmF2 (LSU ribosomal protein L32p): 3 of 7 genomes (PPA2162, SACE_0757, Amir_4414)
- rpmE2 (LSU ribosomal protein L31p): 3 of 7 genomes (PPA2157, SACE_0756, Amir_4415)
- znuA2 (Zinc ABC transporter, periplasmic-binding protein ZnuA): 2 of 7 genomes (Franean1_7253, Namu_1071)
- TIGR03773 (Conserved hypothetical protein CHP03773, ABC transporter-like): 2 of 7 genomes (PPA1500, Amir_4776)
- znuA3 (Zinc ABC transporter, periplasmic-binding protein ZnuA): 2 of 7 genomes (PPA1501, Amir_4768)
- znuC3 (Zinc ABC transporter, ATP-binding protein ZnuC): 2 of 7 genomes (PPA1503, Amir_4770)
- znuB3 (Zinc ABC transporter, inner membrane permease protein ZnuB): 2 of 7 genomes (PPA1504, Amir_4771)
- rpsR2 (SSU ribosomal protein S18p): 2 of 7 genomes (SACE_0751, Amir_0604)
- yciC (Putative metal chaperone, involved in Zn homeostasis, GTPase of COG0523 family): 2 of 7 genomes (SACE_0755, Amir_4416)
- Franean1_7254 (ABC-type uncharacterized transport system, duplicated ATPase component): 1 of 7 genomes (Franean1_7254)
- Franean1_7255 (ABC-type Mn2+/Zn2+ transport systems, permease components): 1 of 7 genomes (Franean1_7255)
- Franean1_7256 (ABC-type Mn2+/Zn2+ transport systems, permease components): 1 of 7 genomes (Franean1_7256)
- PPA1502 (Surface-anchored repeat, actinobacteria): 1 of 7 genomes (PPA1502)
- Amir_3101 (Surface-anchored repeat, actinobacteria): 1 of 7 genomes (Amir_3101)
- Amir_3100 (Surface-anchored repeat, actinobacteria): 1 of 7 genomes (Amir_3100)
- Namu_1072 (Quinoprotein amine dehydrogenase, beta chain-like): 1 of 7 genomes (Namu_1072)
- Namu_1070 (Quinoprotein amine dehydrogenase, beta chain-like): 1 of 7 genomes (Namu_1070)

Biological process: Zinc homeostasis
Effector: Zinc ion, (Zn2+)
Regulator family: FUR
